Organism: Yersinia pestis bv. Antiqua (strain Nepal516)

Member: L-rhamnose mutarotase, gene rhaM (YPN_3344), UniProt Q1CEA9, EC 5.1.3.32
  alpha-L-rhamnose = beta-L-rhamnose [RHEA:25584]
  Location: Cytoplasm
  Function: Involved in the anomeric conversion of L-rhamnose.
  Evidence for the pathway: by sequence model

Pathway: L-rhamnose metabolism (carbohydrate metabolism) in Yersinia pestis bv. Antiqua (strain Nepal516).
